Organism: Salmonella paratyphi A (strain AKU_12601)

Regulator: HTH-type transcriptional repressor PurR, gene purR (SSPA1323), UniProt B5BKD9
  Function: Is the main repressor of the genes involved in the de novo synthesis of purine nucleotides, regulating purB, purC, purEK, purF, purHD, purL, purMN and guaBA expression. PurR is allosterically activated to bind its cognate DNA by binding the purine corepressors, hypoxanthine or guanine, thereby effecting transcription repression.

Pathway: purine nucleotide biosynthesis (purine metabolism) in Salmonella paratyphi A (strain AKU_12601).
